Organism: Homo sapiens

Complexes listed under this subunit:
[this subunit], EIF4ENIF1 [PDB; PDB:6f9w]

Subunit: LSM14A